SDC1 (syndecan 1)
Signalling relations curated in SPIKE. Organism: Homo sapiens.

- Interacts with: PTN (IP) [PMID 16713569]; CASK [PMID 9660868]; MDK (IP) [PMID 16713569]; CCL5 (IP) [PMID 16189514]; CTSG (IP) [PMID 16189514]